SIPK and p40 HOSAK are two new components in the Ca2+- and ABA-independent signaling pathway that may function in a plant's response to high osmotic stresses
Calcium-Independent Activation of Salicylic Acid-Induced Protein Kinase and a 40-Kilodalton Protein Kinase by Hyperosmotic Stress. Mary Elizabeth Hoyos, et al. Plant Physiol. 2000 Apr;122(4):1355-1364. PMC58971, F9

Candidate Homo sapiens genes, from OCR of the figure and alias matching: CA2, MAP2K3, MAP2K7, MAP2K4, MAP2K6, PPA1, MAP2K5
